Pathway: selenocysteinyl-tRNA(Sec) biosynthesis
Organism: Syntrophotalea carbinolica (strain DSM 2380 / NBRC 103641 / GraBd1) (Pelobacter carbinolicus)

Class: Aminoacyl-tRNA biosynthesis

Sub-pathway: L-seryl-tRNA(Sec) from L-serine and tRNA(Sec)
Step 1 of 1: Serine--tRNA ligase, gene serS (Pcar_0326), UniProt Q3A7Q8, EC 6.1.1.11
  tRNA(Ser) + L-serine + ATP = L-seryl-tRNA(Ser) + AMP + diphosphate + H(+) [RHEA:12292]
  tRNA(Sec) + L-serine + ATP = L-seryl-tRNA(Sec) + AMP + diphosphate + H(+) [RHEA:42580]
  Location: Cytoplasm
  Evidence for the pathway: by sequence model
